Kinetic measurements of one enzymatic reaction
Zea mays: cytokinin dehydrogenase (EC 1.5.99.12), CKX1 (Q9T0N8). Source: Catalytic reaction of cytokinin dehydrogenase: preference fro quinones as electron acceptors (PMID 14965342).
  - forward direction; rate law Ternary Complex Mechanism; recombinant; pH 6.5, 37 °C; concentration(unknown compound) 4.5e-09 to 7.3e-07 M, kcat 0.7 s^-1, concentration(Isopentenyladenine riboside) 0.00015 M

Reaction: H2O + O2 + Isopentenyladenine riboside <-> H2O + Adenosine + 3-Methylbut-2-enal (SABIO-RK)